Organism: Bos taurus
Type: enzyme
General function: Involved in protein binding

## Associated metabolites
Zinc

Protein: DPF1 protein (gene DPF1, UniProt A2VEA5, BMDBP02424)